iPC815: tRNA charging
Organism: Yersinia pestis CO92
2 reactions and 2 genes.

- ATP + TRNA(Tyr) + L-Tyrosine → AMP + Diphosphate + L-Tyrosyl-tRNA(Tyr) in the cytosol. Tyrosyl-tRNA synthetase (EC 6.1.1.1), encoded by tyrS. KEGG R02918; MetaNetX MNXR105001.
- ATP + TRNA(Val) + L-Valine → AMP + Diphosphate + L-Valyl-tRNA(Val) in the cytosol. Valyl-tRNA synthetase (EC 6.1.1.9), encoded by YPO_RS18185. KEGG R03665; MetaNetX MNXR105186.